Enzyme: L-rhamnono-1,4-lactonase
EC 3.1.1.65
Class: Hydrolases > Acting on ester bonds > Carboxylic-ester hydrolases
Systematic name: L-rhamnono-1,4-lactone lactonohydrolase
Also called: L-rhamno-gamma-lactonase; L-rhamnono-gamma-lactonase; L-rhamnonate dehydratase

[Reaction]
  L-rhamnono-1,4-lactone + H2O = L-rhamnonate

[Reactions in KEGG]
  L-Rhamnono-1,4-lactone + H2O <=> L-Rhamnonate (R03772)

[Substrates]
  L-rhamnono-1,4-lactone; H2O

[Products]
  L-rhamnonate

[Pathways]
  Fructose and mannose metabolism (map00051)
  Metabolic pathways (map01100)
  Microbial metabolism in diverse environments (map01120)

[Orthologs]
  L-rhamnono-1,4-lactonase (LRA2, K18338)

[History]
  EC 3.1.1.65 created 1989

[References]
  Rigo LU et al. Oxidative pathway for L-rhamnose degradation in Pallularia pullulans. Can J Microbiol 31:817-822 (1985)
